Reaction: (1R)-1,4,5,10-tetrahydrophenazine-1-carboxylate (MNXM1368518) + O2 (MNXM735438) = (10aS)-10,10a-dihydrophenazine-1-carboxylate (MNXM162333) + H2O2 (MNXM732620)
Mass and charge balanced.
Compounds:
- (1R)-1,4,5,10-tetrahydrophenazine-1-carboxylate (MNXM1368518; chebi:132005), C13H11N2O2, charge -1, SMILES O=C([O-])[C@@H]1C=CCC2=C1NC1=C(C=CC=C1)N2
- O2 (MNXM735438; chebi:15379), O2, charge 0, SMILES O=O
- (10aS)-10,10a-dihydrophenazine-1-carboxylate (MNXM162333; chebi:132003), C13H9N2O2, charge -1, SMILES O=C([O-])C1=CC=CC2=NC3=C(C=CC=C3)N[C@@H]12
- H2O2 (MNXM732620; chebi:16240), H2O2, charge 0, SMILES [H]OO[H]

The same reaction in each source database:
- MetaCyc: (1R)-1,4,5,10-tetrahydrophenazine-1-carboxylate + dioxygen => (10aS)-10,10a-dihydrophenazine-1-carboxylate + hydrogen peroxide
- Rhea: (1R)-1,4,5,10-tetrahydrophenazine-1-carboxylate + O2 = (10aS)-10,10a-dihydrophenazine-1-carboxylate + H2O2

Names: dihydrophenazinedicarboxylate synthase
EC numbers: 1.10.3.16 (dihydrophenazinedicarboxylate synthase)
Source identifiers: MetaCyc RXN-17693, Rhea 49948
MetaNetX MNXR197009
